Pathway figure: Re-analysis of 15 selected genes by KEGGpathway enrichment
Paper: Identification of significant genes with poor prognosis in ovarian cancer via bioinformatical analysis. Hao Feng, et al. J Ovarian Res. 2019;12:35. PMC6477749, Fig. 5
Candidate Homo sapiens genes, from OCR of the figure and alias matching: RAD21, E2F4, SMAD4, MDM2, SKP2, BUB3, CDC20, BUB1, PCNA, CDK2, CDK7, DBF4

Caption: Re-analysis of 15 selected genes by KEGGpathway enrichment. Fifteen high expressed genes in OV cancer tissues with poor prognosis were re-analyzed by KEGG pathway enrichment. Four genes (BUB1B,BUB1,TTK and CCNB1) were significantly enriched in the cell cycle pathway especially in G2/M phase. Mps1 means TTK. BubR1 means BUB1B. CycB means CCNB1
